MNXR162899: Lipid body accumulation TAG(18:1(9Z)/16:0/16:1(9Z)); plastid to cytosol

Reaction: Triacylglycerol (18:1(9Z)/16:0/16:1(9Z)) (MNXM1094215) [side 1] = Triacylglycerol (18:1(9Z)/16:0/16:1(9Z)) (MNXM1094215) [side 2]
Mass and charge balanced. Transport between compartments.

The same reaction in each source database:
- BiGG TAG_OLE_PALM_HDEt_h (Lipid body accumulation TAG(18:1(9Z)/16:0/16:1(9Z)); plastid to cytosol): Triacylglycerol (18:1(9Z)/16:0/16:1(9Z)) [cytosol] = Triacylglycerol (18:1(9Z)/16:0/16:1(9Z)) [chloroplast]
